G-alpha (Q) (guanine nucleotide binding proteins Q type)
Signalling relations curated in SPIKE. Organism: Homo sapiens.

- Family with members: GNA15, GNA14, GNAQ, GNA11
- Member of: G-alpha proteins (family)